Equation: an anthocyanidin 3,5-di-O-beta-D-glucoside + (E)-4-coumaroyl-CoA = an anthocyanidin 3-O-beta-D-glucoside 5-O-beta-D-[(6-O-(E)-4-coumaroyl)glucoside] + CoA
Left side:
- an anthocyanidin 3,5-di-O-beta-D-glucoside [anthocyanidin 3,5-di-O-β-D-glucoside betaine]: CHEBI:57503; formula C27H28O15R2, charge 0; SMILES [*:0]c1cc(-c2[o+]c3cc([O-])cc(O[C@@H]4O[C@H](CO)[C@@H](O)[C@H](O)[C@H]4O)c3cc2O[C@@H]2O[C@H](CO)[C@@H](O)[C@H](O)[C@H]2O)cc([*:0])c1O
- (E)-4-coumaroyl-CoA [trans-4-coumaroyl-CoA(4−)]: CHEBI:85008; formula C30H38N7O18P3S, charge -4; SMILES CC(C)(COP(=O)([O-])OP(=O)([O-])OC[C@H]1O[C@@H](n2cnc3c(N)ncnc32)[C@H](O)[C@@H]1OP(=O)([O-])[O-])[C@@H](O)C(=O)NCCC(=O)NCCSC(=O)/C=C/c1ccc(O)cc1
Right side:
- an anthocyanidin 3-O-beta-D-glucoside 5-O-beta-D-[(6-O-(E)-4-coumaroyl)glucoside] [anthocyanidin 3-O-β-D-glucoside 5-O-β-D-[(6-O-(E)-4-coumaroyl)glucoside] betaine]: CHEBI:144773; formula C36H34O17R2, charge 0; SMILES *c1cc(-c2[o+]c3cc([O-])cc(OC4O[C@H](COC(=O)/C=C/c5ccc(O)cc5)[C@@H](O)[C@H](O)[C@H]4O)c3cc2O[C@@H]2O[C@H](CO)[C@@H](O)[C@H](O)[C@H]2O)cc(*)c1O
- CoA [coenzyme A(4−)]: CHEBI:57287; formula C21H32N7O16P3S, charge -4; SMILES CC(C)(COP(=O)([O-])OP(=O)([O-])OC[C@H]1O[C@@H](n2cnc3c(N)ncnc32)[C@H](O)[C@@H]1OP(=O)([O-])[O-])[C@@H](O)C(=O)NCCC(=O)NCCS
Reaction SMILES (left to right): [*:0]C1=CC(C2=[O+]/C3=CC([O-])=CC(O[C@@H]4O[C@H](CO)[C@@H](O)[C@H](O)[C@H]4O)=C3/C=C\2O[C@@H]2O[C@H](CO)[C@@H](O)[C@H](O)[C@H]2O)=CC([*:0])=C1O.CC(C)(COP(=O)([O-])OP(=O)([O-])OC[C@H]1O[C@@H](N2C=NC3=C2N=CN=C3N)[C@H](O)[C@@H]1OP(=O)([O-])[O-])[C@@H](O)C(=O)NCCC(=O)NCCSC(=O)/C=C/C1=CC=C(O)C=C1>>*C1=CC(C2=C(O[C@@H]3O[C@H](CO)[C@@H](O)[C@H](O)[C@H]3O)/C=C3/C(OC4O[C@H](COC(=O)/C=C/C5=CC=C(O)C=C5)[C@@H](O)[C@H](O)[C@H]4O)=CC([O-])=C/C3=[O+]\2)=CC(*)=C1O.CC(C)(COP(=O)([O-])OP(=O)([O-])OC[C@H]1O[C@@H](N2C=NC3=C2N=CN=C3N)[C@H](O)[C@@H]1OP(=O)([O-])[O-])[C@@H](O)C(=O)NCCC(=O)NCCS
Status: approved, chemically balanced.

Enzymes curated in Swiss-Prot (1 proteins, 1 organisms):
- Gentiana triflora (Clustered gentian): (Q9ZWR8)

Literature: PMID:9363752, PMID:9881162

Enzyme classification: EC 2.3.1.153, anthocyanin 5-(6'''-hydroxycinnamoyltransferase)
Gene Ontology function: GO:0047183 anthocyanin 5-(6'''-hydroxycinnamoyltransferase) activity
Cross-references: MetaCyc RXN-7945; KEGG R05163
Rhea entry RHEA:15661.
